A biochemical reaction

Equation:
3,5-Dichloro-2-methylmuconate <=> 3,5-Dichloro-2-methylmuconolactone

Compounds:
- 3,5-Dichloro-2-methylmuconate (C18303, C7H6Cl2O4)
- 3,5-Dichloro-2-methylmuconolactone (C18308, C7H6Cl2O4)

Substrate-product pairs:
- 3,5-Dichloro-2-methylmuconate / 3,5-Dichloro-2-methylmuconolactone (RC02464)

Pathways:
- Toluene degradation (map00623)
- Microbial metabolism in diverse environments (map01120)

This reaction is chloromuconate chloromuconate.
KEGG reaction R09215

Enzymes:
- chloromuconate cycloisomerase (EC 5.5.1.7)

Orthologs:
- chloromuconate cycloisomerase (K01860)
